# ARNT2 (aryl hydrocarbon receptor nuclear translocator 2)

Organism: Homo sapiens
Source: CollecTRI2
Regulator class: DNA-binding transcription factor
Content: signed links from curated resources and from text mining of abstracts (ExTRI2); counts in brackets are statements of an increase or a decrease

Activated targets (17):
- BDNF (brain derived neurotrophic factor): ExTRI2 (2 up, 0 down); PMID 23861074, 30231889, 24465693
- CRY1 (cryptochrome circadian regulator 1): ExTRI2; PMID 23598442
- CXCL3 (C-X-C motif chemokine ligand 3): ExTRI2; PMID 21946855
- CYP1A1 (cytochrome P450 family 1 subfamily A member 1): ExTRI2 (2 up, 1 down); PMID 17023418, 18096572
- DEFB4A (defensin beta 4A): ExTRI2; PMID 21946855
- GATA2 (GATA binding protein 2): ExTRI2; PMID 33201916
- NAMPT (nicotinamide phosphoribosyltransferase): ExTRI2; PMID 23598442
- OLIG2 (oligodendrocyte transcription factor 2): ExTRI2; PMID 29149419
- POU3F2 (POU class 3 homeobox 2): ExTRI2; PMID 29149419
- S100A10 (S100 calcium binding protein A10): ExTRI2; PMID 21946855
- S100A8 (S100 calcium binding protein A8): ExTRI2; PMID 21946855
- S100A9 (S100 calcium binding protein A9): ExTRI2; PMID 21946855
- SERPINE1 (serpin family E member 1): ExTRI2; PMID 21946855
- SLC2A1 (solute carrier family 2 member 1): ExTRI2; PMID 17023418
- SOCS3 (suppressor of cytokine signaling 3): ExTRI2; PMID 21946855
- SOX9 (SRY-box transcription factor 9): ExTRI2; PMID 29149419
- THBD (thrombomodulin): ExTRI2; PMID 21946855

Repressed targets (2):
- HIF1A (hypoxia inducible factor 1 subunit alpha): ExTRI2; PMID 27076852
- RET (ret proto-oncogene): ExTRI2; PMID 20977903

Targets with no sign in the literature, given a positive sign by the database's default rules (6):
- OXT (oxytocin/neurophysin I prepropeptide): ExTRI2; PMID 29194499
- AVP (arginine vasopressin): ExTRI2; PMID 29194499
- EPO (erythropoietin): ExTRI2; PMID 12239177
- ETF1 (eukaryotic translation termination factor 1): ExTRI2; PMID 33367491
- PTGS2 (prostaglandin-endoperoxide synthase 2): ExTRI2; PMID 36203533
- VHL (von Hippel-Lindau tumor suppressor): ExTRI2; PMID 27076852
